Reaction: N-amidino-L-valine + L-ornithine = L-valine + L-arginine
Mass and charge balanced.

The same reaction in each source database:
- Rhea: L-valine + L-arginine = N-amidino-L-valine + L-ornithine

Names: valine amidinotransferase
EC numbers: 2.1.4.4 (valine amidinotransferase)
Source identifiers: Rhea 82195
MetaNetX MNXR203520
